Dexamethasone (part 9 of 23)
Mus musculus, Comparative Toxicogenomics Database, MeSH D003907

- [1-Methyl-3-isobutylxanthine co-treated with Dexamethasone co-treated with INS protein] results in increased expression of MRAP mRNA (PMID 24848799)
- [1-Methyl-3-isobutylxanthine co-treated with Dexamethasone co-treated with INS protein] results in increased expression of NDUFA5 mRNA (PMID 24848799)
- [1-Methyl-3-isobutylxanthine co-treated with Dexamethasone co-treated with INS protein] results in increased expression of NOCT mRNA (PMID 24848799)
- [1-Methyl-3-isobutylxanthine co-treated with Dexamethasone co-treated with INS protein] results in increased expression of NR1H3 mRNA (PMID 24848799)
- [1-Methyl-3-isobutylxanthine co-treated with Dexamethasone co-treated with INS protein] results in increased expression of PACC1 mRNA (PMID 24848799)
- [1-Methyl-3-isobutylxanthine co-treated with Dexamethasone co-treated with INS protein] results in increased expression of PARM1 mRNA (PMID 24848799)
- [1-Methyl-3-isobutylxanthine co-treated with Dexamethasone co-treated with INS protein] results in increased expression of PCK1 mRNA (PMID 24848799)
- [1-Methyl-3-isobutylxanthine co-treated with Dexamethasone co-treated with INS protein] results in increased expression of PCYOX1 mRNA (PMID 24848799)
- [1-Methyl-3-isobutylxanthine co-treated with Dexamethasone co-treated with INS protein] results in increased expression of PLIN2 mRNA (PMID 24848799)
- [1-Methyl-3-isobutylxanthine co-treated with Dexamethasone co-treated with INS protein] results in increased expression of POR mRNA (PMID 24848799)
- [1-Methyl-3-isobutylxanthine co-treated with Dexamethasone co-treated with INS protein] results in increased expression of PPARG mRNA (PMID 30721698)
- [1-Methyl-3-isobutylxanthine co-treated with Dexamethasone co-treated with INS protein] results in increased expression of PPARG protein (PMID 30721698)
- [1-Methyl-3-isobutylxanthine co-treated with Dexamethasone co-treated with INS protein] results in increased expression of PPP2R5A mRNA (PMID 24848799)
- [1-Methyl-3-isobutylxanthine co-treated with Dexamethasone co-treated with INS protein] results in increased expression of PRXL2A mRNA (PMID 24848799)
- [1-Methyl-3-isobutylxanthine co-treated with Dexamethasone co-treated with INS protein] results in increased expression of RBPMS mRNA (PMID 24848799)
- [1-Methyl-3-isobutylxanthine co-treated with Dexamethasone co-treated with INS protein] results in increased expression of REEP6 mRNA (PMID 24848799)
- [1-Methyl-3-isobutylxanthine co-treated with Dexamethasone co-treated with INS protein] results in increased expression of RETSAT mRNA (PMID 24848799)
- [1-Methyl-3-isobutylxanthine co-treated with Dexamethasone co-treated with INS protein] results in increased expression of RXRG mRNA (PMID 24848799)
- [1-Methyl-3-isobutylxanthine co-treated with Dexamethasone co-treated with INS protein] results in increased expression of SCD1 mRNA (PMID 30721698)
- [1-Methyl-3-isobutylxanthine co-treated with Dexamethasone co-treated with INS protein] results in increased expression of SCD1 protein (PMID 30721698)
- [1-Methyl-3-isobutylxanthine co-treated with Dexamethasone co-treated with INS protein] results in increased expression of SLC1A5 mRNA (PMID 24848799)
- [1-Methyl-3-isobutylxanthine co-treated with Dexamethasone co-treated with INS protein] results in increased expression of SLC25A20 mRNA (PMID 24848799)
- [1-Methyl-3-isobutylxanthine co-treated with Dexamethasone co-treated with INS protein] results in increased expression of SLC25A33 mRNA (PMID 24848799)
- [1-Methyl-3-isobutylxanthine co-treated with Dexamethasone co-treated with INS protein] results in increased expression of SREBF1 mRNA (PMID 30721698)
- [1-Methyl-3-isobutylxanthine co-treated with Dexamethasone co-treated with INS protein] results in increased expression of SREBF1 protein (PMID 30721698)
- [1-Methyl-3-isobutylxanthine co-treated with Dexamethasone co-treated with INS protein] results in increased expression of TFRC mRNA (PMID 24848799)
- [1-Methyl-3-isobutylxanthine co-treated with Dexamethasone co-treated with INS protein] results in increased phosphorylation of MAPK1 protein (PMID 30721698)
- [1-Methyl-3-isobutylxanthine co-treated with Dexamethasone co-treated with INS protein] results in increased phosphorylation of MAPK3 protein (PMID 30721698)
- [1-Methyl-3-isobutylxanthine co-treated with Dexamethasone co-treated with INS protein] results in increased phosphorylation of MAPK8 protein (PMID 30721698)
- [1-Methyl-3-isobutylxanthine co-treated with Dexamethasone co-treated with INS protein] results in increased phosphorylation of MAPK9 protein (PMID 30721698)
- 2,2',4,4',5-brominated diphenyl ether promotes the reaction [[Dexamethasone co-treated with 1-Methyl-3-isobutylxanthine co-treated with INS protein] results in increased expression of PPARG mRNA] (PMID 30903904)
- [2-amino-1-methyl-6-phenylimidazo(4,5-b)pyridine co-treated with [Dexamethasone co-treated with INS protein co-treated with PRL protein]] results in increased activity of STAT5A protein (PMID 11751460)
- [2-amino-1-methyl-6-phenylimidazo(4,5-b)pyridine co-treated with [Dexamethasone co-treated with INS protein co-treated with PRL protein]] results in increased expression of STAT5A protein modified form (PMID 11751460)
- 3,3',4,5'-tetrahydroxystilbene inhibits the reaction [[Dexamethasone co-treated with 1-Methyl-3-isobutylxanthine co-treated with INS protein] results in increased expression of PPARG mRNA] (PMID 22298784)
- 3,3',4,5'-tetrahydroxystilbene inhibits the reaction [[Dexamethasone co-treated with 1-Methyl-3-isobutylxanthine co-treated with INS protein] results in increased expression of PPARG protein] (PMID 22298784)
- 3,3',4,5'-tetrahydroxystilbene inhibits the reaction [[Dexamethasone co-treated with 1-Methyl-3-isobutylxanthine co-treated with INS protein] results in increased phosphorylation of INSR protein] (PMID 22298784)
- 3,3',4,5'-tetrahydroxystilbene inhibits the reaction [[Dexamethasone co-treated with 1-Methyl-3-isobutylxanthine co-treated with INS protein] results in increased phosphorylation of IRS1 protein] (PMID 22298784)
- 3,3',4,5'-tetrahydroxystilbene results in decreased susceptibility to [Dexamethasone co-treated with 1-Methyl-3-isobutylxanthine co-treated with INS protein] (PMID 22298784)
- Allethrins inhibits the reaction [[Ascorbic Acid co-treated with beta-glycerophosphoric acid co-treated with Dexamethasone co-treated with INS protein] results in increased expression of SP7 mRNA] (PMID 32473317)
- [Ascorbic Acid co-treated with beta-glycerophosphoric acid co-treated with Dexamethasone co-treated with INS protein] results in increased expression of PLIN1 mRNA (PMID 32473317)
- [Ascorbic Acid co-treated with beta-glycerophosphoric acid co-treated with Dexamethasone co-treated with INS protein] results in increased expression of PPARG mRNA (PMID 32473317)
- [Ascorbic Acid co-treated with beta-glycerophosphoric acid co-treated with Dexamethasone co-treated with INS protein] results in increased expression of RUNX2 mRNA (PMID 32473317)
- [Ascorbic Acid co-treated with beta-glycerophosphoric acid co-treated with Dexamethasone co-treated with INS protein] results in increased expression of SP7 mRNA (PMID 32473317)
- [bisphenol A co-treated with 1-Methyl-3-isobutylxanthine co-treated with Dexamethasone co-treated with INS protein] results in increased expression of LPL mRNA (PMID 30665118)
- [bisphenol A co-treated with 1-Methyl-3-isobutylxanthine co-treated with Dexamethasone co-treated with INS protein] results in increased expression of MAPK1 mRNA (PMID 30665118)
- [bisphenol A co-treated with 1-Methyl-3-isobutylxanthine co-treated with Dexamethasone co-treated with INS protein] results in increased expression of MAPK3 mRNA (PMID 30665118)
- [bisphenol A co-treated with 1-Methyl-3-isobutylxanthine co-treated with Dexamethasone co-treated with INS protein] results in increased expression of SLC2A4 mRNA (PMID 30665118)
- [bisphenol A co-treated with 1-Methyl-3-isobutylxanthine co-treated with Dexamethasone co-treated with INS protein] results in increased expression of SREBF1 mRNA (PMID 30665118)
- [bisphenol A co-treated with 1-Methyl-3-isobutylxanthine co-treated with Dexamethasone co-treated with INS protein] results in increased expression of UCP2 mRNA (PMID 30665118)
- [bisphenol A co-treated with 1-Methyl-3-isobutylxanthine co-treated with Dexamethasone co-treated with INS protein] results in increased phosphorylation of MAPK1 protein (PMID 30665118)
- [bisphenol A co-treated with 1-Methyl-3-isobutylxanthine co-treated with Dexamethasone co-treated with INS protein] results in increased phosphorylation of MAPK3 protein (PMID 30665118)
- bisphenol A inhibits the reaction [[INS protein co-treated with Dexamethasone co-treated with 1-Methyl-3-isobutylxanthine] results in increased abundance of Triglycerides] (PMID 22197818)
- bisphenol A inhibits the reaction [[INS protein co-treated with Dexamethasone co-treated with 1-Methyl-3-isobutylxanthine] results in increased expression of LPL mRNA] (PMID 22197818)
- bisphenol A inhibits the reaction [[INS protein co-treated with Dexamethasone co-treated with 1-Methyl-3-isobutylxanthine] results in increased expression of PPARG mRNA alternative form] (PMID 22197818)
- bisphenol A promotes the reaction [[INS protein co-treated with 1-Methyl-3-isobutylxanthine co-treated with Dexamethasone] results in increased activity of PPARG protein] (PMID 26944108)
- boric acid inhibits the reaction [[Dexamethasone co-treated with 1-Methyl-3-isobutylxanthine co-treated with INS protein] results in increased expression of KLF5 mRNA] (PMID 28285642)
- boric acid inhibits the reaction [[Dexamethasone co-treated with 1-Methyl-3-isobutylxanthine co-treated with INS protein] results in increased expression of LEP mRNA] (PMID 28285642)
- boric acid inhibits the reaction [[Dexamethasone co-treated with 1-Methyl-3-isobutylxanthine co-treated with INS protein] results in increased expression of LIPE mRNA] (PMID 28285642)
- boric acid inhibits the reaction [[Dexamethasone co-treated with 1-Methyl-3-isobutylxanthine co-treated with INS protein] results in increased expression of PPARG mRNA] (PMID 28285642)
- boric acid inhibits the reaction [[Dexamethasone co-treated with 1-Methyl-3-isobutylxanthine co-treated with INS protein] results in increased expression of PPARG protein] (PMID 28285642)
- boric acid inhibits the reaction [[Dexamethasone co-treated with 1-Methyl-3-isobutylxanthine co-treated with INS protein] results in increased expression of SLC2A4 mRNA] (PMID 28285642)
- boric acid inhibits the reaction [[Dexamethasone co-treated with 1-Methyl-3-isobutylxanthine co-treated with INS protein] results in increased expression of SLC2A4 protein] (PMID 28285642)
- boric acid inhibits the reaction [[Dexamethasone co-treated with 1-Methyl-3-isobutylxanthine co-treated with INS protein] results in increased expression of SREBF1 mRNA] (PMID 28285642)
- boric acid inhibits the reaction [[Dexamethasone co-treated with 1-Methyl-3-isobutylxanthine co-treated with INS protein] results in increased expression of TNFRSF1A protein] (PMID 28285642)
- boric acid inhibits the reaction [[Dexamethasone co-treated with 1-Methyl-3-isobutylxanthine co-treated with INS protein] results in increased phosphorylation of MAPK1 protein] (PMID 28285642)
- boric acid inhibits the reaction [[Dexamethasone co-treated with 1-Methyl-3-isobutylxanthine co-treated with INS protein] results in increased phosphorylation of MAPK3 protein] (PMID 28285642)
- butylbenzyl phthalate promotes the reaction [[INS protein co-treated with Dexamethasone co-treated with 1-Methyl-3-isobutylxanthine] results in increased abundance of Triglycerides] (PMID 28595985)
- butylbenzyl phthalate promotes the reaction [[INS protein co-treated with Dexamethasone co-treated with 1-Methyl-3-isobutylxanthine] results in increased expression of PPARG mRNA] (PMID 28595985)
- butylbenzyl phthalate promotes the reaction [[INS protein co-treated with Dexamethasone co-treated with 1-Methyl-3-isobutylxanthine] results in increased expression of TNF mRNA] (PMID 28595985)
- cannabidiolic acid promotes the reaction [[INS protein co-treated with Dexamethasone co-treated with 1-Methyl-3-isobutylxanthine] results in increased expression of PPARG mRNA] (PMID 30611848)
- cannabigerolic acid promotes the reaction [[INS protein co-treated with Dexamethasone co-treated with 1-Methyl-3-isobutylxanthine] results in increased expression of PPARG mRNA] (PMID 30611848)
- cannabigerol promotes the reaction [[INS protein co-treated with Dexamethasone co-treated with 1-Methyl-3-isobutylxanthine] results in increased expression of PPARG mRNA] (PMID 30611848)
- Curcumin inhibits the reaction [butylbenzyl phthalate promotes the reaction [[INS protein co-treated with Dexamethasone co-treated with 1-Methyl-3-isobutylxanthine] results in increased abundance of Triglycerides]] (PMID 28595985)
- Curcumin inhibits the reaction [butylbenzyl phthalate promotes the reaction [[INS protein co-treated with Dexamethasone co-treated with 1-Methyl-3-isobutylxanthine] results in increased expression of PPARG mRNA]] (PMID 28595985)
- Curcumin inhibits the reaction [butylbenzyl phthalate promotes the reaction [[INS protein co-treated with Dexamethasone co-treated with 1-Methyl-3-isobutylxanthine] results in increased expression of TNF mRNA]] (PMID 28595985)
- Curcumin inhibits the reaction [[INS protein co-treated with Dexamethasone co-treated with 1-Methyl-3-isobutylxanthine] results in increased abundance of Triglycerides] (PMID 28595985)
- Curcumin inhibits the reaction [[INS protein co-treated with Dexamethasone co-treated with 1-Methyl-3-isobutylxanthine] results in increased expression of PPARG mRNA] (PMID 28595985)
- Curcumin inhibits the reaction [[INS protein co-treated with Dexamethasone co-treated with 1-Methyl-3-isobutylxanthine] results in increased expression of TNF mRNA] (PMID 28595985)
- Dactinomycin inhibits the reaction [[[Dexamethasone co-treated with INS protein co-treated with 1-Methyl-3-isobutylxanthine] co-treated with Alitretinoin] results in increased expression of SLC27A1 mRNA] (PMID 10777552)
- d,d-T80-prallethrin inhibits the reaction [[Ascorbic Acid co-treated with beta-glycerophosphoric acid co-treated with Dexamethasone co-treated with INS protein] results in increased expression of SP7 mRNA] (PMID 32473317)
- Decitabine inhibits the reaction [[Dexamethasone co-treated with 1-Methyl-3-isobutylxanthine co-treated with INS protein] results in decreased expression of ST6GAL1 mRNA] (PMID 28031460)
- [Dexamethasone co-treated with 1-Methyl-3-isobutylxanthine co-treated with INS protein co-treated with Indomethacin co-treated with Rosiglitazone co-treated with Triiodothyronine] results in increased expression of KCNMA1 mRNA (PMID 27605626)
- [Dexamethasone co-treated with 1-Methyl-3-isobutylxanthine co-treated with INS protein co-treated with Indomethacin co-treated with Rosiglitazone co-treated with Triiodothyronine] results in increased expression of KCNMA1 protein (PMID 27605626)
- [Dexamethasone co-treated with 1-Methyl-3-isobutylxanthine co-treated with INS protein co-treated with Indomethacin co-treated with Rosiglitazone co-treated with Triiodothyronine] results in increased expression of SLC2A4 mRNA (PMID 27605626)
- [Dexamethasone co-treated with 1-Methyl-3-isobutylxanthine co-treated with INS protein co-treated with Indomethacin co-treated with Rosiglitazone co-treated with Triiodothyronine] results in increased expression of SLC2A4 protein (PMID 27605626)
- [Dexamethasone co-treated with 1-Methyl-3-isobutylxanthine co-treated with INS protein co-treated with nuciferine] results in increased expression of SLC2A4 protein (PMID 26164185)
- [Dexamethasone co-treated with 1-Methyl-3-isobutylxanthine co-treated with INS protein co-treated with pronuciferine] results in increased expression of SLC2A4 protein (PMID 26164185)
- [Dexamethasone co-treated with 1-Methyl-3-isobutylxanthine co-treated with INS protein co-treated with Rosiglitazone] results in increased expression of SLC2A4 protein (PMID 26164185)
- [Dexamethasone co-treated with 1-Methyl-3-isobutylxanthine co-treated with INS protein] results in decreased expression of ST6GAL1 mRNA (PMID 28031460)
- [Dexamethasone co-treated with 1-Methyl-3-isobutylxanthine co-treated with INS protein] results in decreased phosphorylation of PRKAA1 protein (PMID 26164185)
- [Dexamethasone co-treated with 1-Methyl-3-isobutylxanthine co-treated with INS protein] results in decreased phosphorylation of PRKAA2 protein (PMID 26164185)
- [Dexamethasone co-treated with 1-Methyl-3-isobutylxanthine co-treated with INS protein] results in increased expression of KLF5 mRNA (PMID 28285642)
- [Dexamethasone co-treated with 1-Methyl-3-isobutylxanthine co-treated with INS protein] results in increased expression of LEP mRNA (PMID 28285642)
- [Dexamethasone co-treated with 1-Methyl-3-isobutylxanthine co-treated with INS protein] results in increased expression of LIPE mRNA (PMID 28285642)
- [Dexamethasone co-treated with 1-Methyl-3-isobutylxanthine co-treated with INS protein] results in increased expression of LPL mRNA (PMID 27273607)
- [Dexamethasone co-treated with 1-Methyl-3-isobutylxanthine co-treated with INS protein] results in increased expression of LPL protein (PMID 27273607)
- [Dexamethasone co-treated with 1-Methyl-3-isobutylxanthine co-treated with INS protein] results in increased expression of PPARG mRNA (PMID 22298784, 28031460, 28285642)
- [Dexamethasone co-treated with 1-Methyl-3-isobutylxanthine co-treated with INS protein] results in increased expression of PPARG protein (PMID 22298784, 28285642)
- [Dexamethasone co-treated with 1-Methyl-3-isobutylxanthine co-treated with INS protein] results in increased expression of SLC2A4 mRNA (PMID 28285642)
- [Dexamethasone co-treated with 1-Methyl-3-isobutylxanthine co-treated with INS protein] results in increased expression of SLC2A4 protein (PMID 28285642)
- [Dexamethasone co-treated with 1-Methyl-3-isobutylxanthine co-treated with INS protein] results in increased expression of SREBF1 mRNA (PMID 28285642)
- [Dexamethasone co-treated with 1-Methyl-3-isobutylxanthine co-treated with INS protein] results in increased expression of TNFRSF1A protein (PMID 28285642)
- [Dexamethasone co-treated with 1-Methyl-3-isobutylxanthine co-treated with INS protein] results in increased methylation of ST6GAL1 promoter (PMID 28031460)
- [Dexamethasone co-treated with 1-Methyl-3-isobutylxanthine co-treated with INS protein] results in increased phosphorylation of INSR protein (PMID 22298784)
- [Dexamethasone co-treated with 1-Methyl-3-isobutylxanthine co-treated with INS protein] results in increased phosphorylation of IRS1 protein (PMID 22298784)
- [Dexamethasone co-treated with 1-Methyl-3-isobutylxanthine co-treated with INS protein] results in increased phosphorylation of MAPK1 protein (PMID 28285642)
- [Dexamethasone co-treated with 1-Methyl-3-isobutylxanthine co-treated with INS protein] results in increased phosphorylation of MAPK3 protein (PMID 28285642)
- [[Dexamethasone co-treated with INS protein co-treated with 1-Methyl-3-isobutylxanthine] co-treated with Alitretinoin] results in increased expression of SLC27A1 mRNA (PMID 10777552)
- [[Dexamethasone co-treated with INS protein co-treated with 1-Methyl-3-isobutylxanthine] co-treated with Alitretinoin] results in increased uptake of Oleic Acid (PMID 10777552)
- [[Dexamethasone co-treated with INS protein co-treated with 1-Methyl-3-isobutylxanthine] co-treated with Bexarotene] results in increased expression of SLC27A1 mRNA (PMID 10777552)
- [[Dexamethasone co-treated with INS protein co-treated with 1-Methyl-3-isobutylxanthine] co-treated with LG 100268] results in increased expression of SLC27A1 mRNA (PMID 10777552)
- [[Dexamethasone co-treated with INS protein co-treated with 1-Methyl-3-isobutylxanthine] co-treated with LG 100754] results in increased expression of SLC27A1 mRNA (PMID 10777552)
- [Dexamethasone co-treated with INS protein co-treated with 1-Methyl-3-isobutylxanthine] results in increased expression of PPARG protein (PMID 17290005)
- [Dexamethasone co-treated with INS protein co-treated with 1-Methyl-3-isobutylxanthine] results in increased susceptibility to Alitretinoin (PMID 10777552)
- [Dexamethasone co-treated with INS protein co-treated with 1-Methyl-3-isobutylxanthine] results in increased susceptibility to Bexarotene (PMID 10777552)
- [Dexamethasone co-treated with INS protein co-treated with 1-Methyl-3-isobutylxanthine] results in increased susceptibility to LG 100268 (PMID 10777552)
- [Dexamethasone co-treated with INS protein co-treated with 1-Methyl-3-isobutylxanthine] results in increased susceptibility to LG 100754 (PMID 10777552)
- [Dexamethasone co-treated with INS protein co-treated with Pioglitazone] results in increased expression of PPARG protein (PMID 17290005)
- [Dexamethasone co-treated with INS protein co-treated with PRL protein] results in decreased expression of SLC7A5 mRNA (PMID 28174119)
- [Dexamethasone co-treated with INS protein co-treated with PRL protein] results in decreased expression of SLC7A6 mRNA (PMID 28174119)
- [Dexamethasone co-treated with INS protein co-treated with PRL protein] results in increased expression of SLC1A2 mRNA (PMID 28174119)
- [Dexamethasone co-treated with INS protein co-treated with PRL protein] results in increased expression of SLC38A2 mRNA (PMID 28174119)
- [Dexamethasone co-treated with INS protein co-treated with Ro 41-5253] results in increased expression of PPARG protein (PMID 17290005)
- [Dexamethasone co-treated with INS protein co-treated with TF protein co-treated with Sodium Selenite] results in decreased expression of RUNX2 protein (PMID 32324263)
- [Dexamethasone co-treated with INS protein co-treated with TF protein co-treated with Sodium Selenite] results in decreased expression of SP7 protein (PMID 32324263)
- [Dexamethasone co-treated with INS protein] results in increased expression of ND4 mRNA (PMID 11916924)
- [Dexamethasone co-treated with Rosiglitazone co-treated with INS protein] results in increased expression of SOD1 mRNA (PMID 11916924)
- Diethylhexyl Phthalate promotes the reaction [[INS protein co-treated with Dexamethasone co-treated with 1-Methyl-3-isobutylxanthine] results in increased abundance of Triglycerides] (PMID 22197818)
- Diethylhexyl Phthalate promotes the reaction [[INS protein co-treated with Dexamethasone co-treated with 1-Methyl-3-isobutylxanthine] results in increased expression of LPL mRNA] (PMID 22197818)
- Diethylhexyl Phthalate promotes the reaction [[INS protein co-treated with Dexamethasone co-treated with 1-Methyl-3-isobutylxanthine] results in increased expression of PPARG mRNA alternative form] (PMID 22197818)
- Diethylstilbestrol inhibits the reaction [[INS protein co-treated with 1-Methyl-3-isobutylxanthine co-treated with Dexamethasone] results in increased activity of PPARG protein] (PMID 26944108)
- Ethanol inhibits the reaction [[INS protein co-treated with 1-Methyl-3-isobutylxanthine co-treated with Dexamethasone] results in increased expression of PPARG mRNA] (PMID 32171850)
- hispidulin inhibits the reaction [[1-Methyl-3-isobutylxanthine co-treated with Dexamethasone co-treated with INS protein co-treated with Indomethacin] results in increased expression of PPARG mRNA] (PMID 30055130)
- hispidulin inhibits the reaction [[1-Methyl-3-isobutylxanthine co-treated with Dexamethasone co-treated with INS protein co-treated with Indomethacin] results in increased expression of PPARG protein] (PMID 30055130)
- [INS protein co-treated with 1-Methyl-3-isobutylxanthine co-treated with Dexamethasone] affects the susceptibility to Ethanol (PMID 32171850)
- [[INS protein co-treated with 1-Methyl-3-isobutylxanthine co-treated with Dexamethasone] co-treated with bisphenol A] results in increased activity of PPARG protein (PMID 26944108)
- [INS protein co-treated with 1-Methyl-3-isobutylxanthine co-treated with Dexamethasone] results in increased activity of PPARG protein (PMID 26944108)
- [INS protein co-treated with 1-Methyl-3-isobutylxanthine co-treated with Dexamethasone] results in increased expression of PPARG mRNA (PMID 32171850)
- [INS protein co-treated with Dexamethasone co-treated with 1-Methyl-3-isobutylxanthine co-treated with Rosiglitazone co-treated with Indomethacin] results in increased activity of NFE2L2 protein (PMID 33412187)
- [INS protein co-treated with Dexamethasone co-treated with 1-Methyl-3-isobutylxanthine co-treated with Rosiglitazone co-treated with Indomethacin] results in increased expression of NQO1 mRNA (PMID 33412187)
- [INS protein co-treated with Dexamethasone co-treated with 1-Methyl-3-isobutylxanthine co-treated with Rosiglitazone co-treated with Indomethacin] results in increased expression of PPARG mRNA (PMID 33412187)
- [INS protein co-treated with Dexamethasone co-treated with 1-Methyl-3-isobutylxanthine co-treated with Rosiglitazone co-treated with Indomethacin] results in increased expression of PPARG mRNA alternative form (PMID 33412187)
- [INS protein co-treated with Dexamethasone co-treated with 1-Methyl-3-isobutylxanthine co-treated with Rosiglitazone co-treated with Indomethacin] results in increased expression of PPARG protein (PMID 33412187)
- [INS protein co-treated with Dexamethasone co-treated with 1-Methyl-3-isobutylxanthine] results in decreased expression of MIR130A mRNA (PMID 28242765)
- [INS protein co-treated with Dexamethasone co-treated with 1-Methyl-3-isobutylxanthine] results in decreased expression of MIR130B mRNA (PMID 28242765)
- [INS protein co-treated with Dexamethasone co-treated with 1-Methyl-3-isobutylxanthine] results in decreased expression of WNT10B mRNA (PMID 28242765)
- [INS protein co-treated with Dexamethasone co-treated with 1-Methyl-3-isobutylxanthine] results in decreased expression of WNT1 mRNA (PMID 28242765)
- [INS protein co-treated with Dexamethasone co-treated with 1-Methyl-3-isobutylxanthine] results in decreased expression of WNT3A mRNA (PMID 28242765)
- [INS protein co-treated with Dexamethasone co-treated with 1-Methyl-3-isobutylxanthine] results in increased abundance of Triglycerides (PMID 22197818, 28595985)
- [INS protein co-treated with Dexamethasone co-treated with 1-Methyl-3-isobutylxanthine] results in increased expression of KL mRNA (PMID 31009676)
- [INS protein co-treated with Dexamethasone co-treated with 1-Methyl-3-isobutylxanthine] results in increased expression of KL protein (PMID 31009676)
- [INS protein co-treated with Dexamethasone co-treated with 1-Methyl-3-isobutylxanthine] results in increased expression of PPARG mRNA (PMID 28595985, 30611848, 31009676)
- [INS protein co-treated with Dexamethasone co-treated with 1-Methyl-3-isobutylxanthine] results in increased expression of PPARG protein (PMID 28242765)
- [INS protein co-treated with Dexamethasone co-treated with 1-Methyl-3-isobutylxanthine] results in increased expression of SLC2A1 mRNA (PMID 31009676)
- [INS protein co-treated with Dexamethasone co-treated with 1-Methyl-3-isobutylxanthine] results in increased expression of SLC2A4 mRNA (PMID 31009676)
- [INS protein co-treated with Dexamethasone co-treated with 1-Methyl-3-isobutylxanthine] results in increased expression of SREBF1 mRNA (PMID 31009676)
- [INS protein co-treated with Dexamethasone co-treated with 1-Methyl-3-isobutylxanthine] results in increased expression of TNF mRNA (PMID 28595985)
- licarin A affects the susceptibility to [INS protein co-treated with 1-Methyl-3-isobutylxanthine co-treated with Dexamethasone] (PMID 29288687)
- [licarin A affects the susceptibility to [INS protein co-treated with 1-Methyl-3-isobutylxanthine co-treated with Dexamethasone]] which results in decreased expression of LEP mRNA (PMID 29288687)
- [licarin A affects the susceptibility to [INS protein co-treated with 1-Methyl-3-isobutylxanthine co-treated with Dexamethasone]] which results in decreased expression of PSAT1 mRNA (PMID 29288687)
- [licarin A affects the susceptibility to [INS protein co-treated with 1-Methyl-3-isobutylxanthine co-treated with Dexamethasone]] which results in decreased expression of SERPINA3K mRNA (PMID 29288687)
- [licarin A affects the susceptibility to [INS protein co-treated with 1-Methyl-3-isobutylxanthine co-treated with Dexamethasone]] which results in decreased expression of SLC7A10 mRNA (PMID 29288687)
- [licarin A affects the susceptibility to [INS protein co-treated with 1-Methyl-3-isobutylxanthine co-treated with Dexamethasone]] which results in decreased expression of TCF21 mRNA (PMID 29288687)
- [licarin A affects the susceptibility to [INS protein co-treated with 1-Methyl-3-isobutylxanthine co-treated with Dexamethasone]] which results in increased expression of LIPE mRNA (PMID 29288687)
- [licarin A affects the susceptibility to [INS protein co-treated with 1-Methyl-3-isobutylxanthine co-treated with Dexamethasone]] which results in increased expression of LIPE protein (PMID 29288687)
- [licarin A affects the susceptibility to [INS protein co-treated with 1-Methyl-3-isobutylxanthine co-treated with Dexamethasone]] which results in increased expression of LIPE protein modified form (PMID 29288687)
